CellML model, repository biosimulations/biosimulations-physiome: wo components of the delayed rectifier K+ current in ventricular myocytes of the guinea pig type. Theoretical formulation and their role in repolarization

Publication: PMID 7788872

This model is valid CellML, but does not run in OpenCell or COR because it lacks initial conditions and several parameter values. More importantly, it appears it has been coded to conform with procedural matlab code, and even if the above errors were fixed, other problems would likely persist.
ABSTRACT: Two distinct delayed rectifier K+ currents, IKr and IKs, were found recently in ventricular cells. We formulated these currents theoretically and investigated their roles in action potential repolarization and the restitution of action potential duration (APD). The Luo-Rudy (L-R) model of the ventricular action potential was used in the simulations. The single delayed rectifier K+ current in the model was replaced by IKr and IKs. Our results show that IKs is the major outward current during the plateau repolarization. A specific block of either IKr or IKs can effectively prolong APD to the same degree. Therefore, either channel provides a target for class III antiarrhythmic drugs. In the simulated guinea pig ventricular cell, complete block of IKr does not result in early afterdepolarizations (EADs). In contrast, > 80% block of IKs results in abnormal repolarization and EADs. This behavior reflects the high IKs-to-IKr density ratio (approximately 8:1) in this cell and can be reversed (ie, IKr block can cause EADs) by reducing the ratio of IKs to IKr. The computed APD restitution curve is consistent with the experimental behavior, displaying fast APD variation at short diastolic intervals (DIs) and downward shift at longer DIs with the decrease of basic drive cycle length (BCL). Examining the ionic currents and their underlying kinetic processes, we found that activation of both IKr and IKs is the primary determinant of the APD restitution at shorter DIs, with Ca2+ current through L-type channels (ICa) playing a minor role. The rate of APD change depends on the relative densities of IKr and IKs; it increases when the IKr-to-IKs density ratio is large. The BCL-dependent shift of restitution at longer DIs is primarily attributed to long-lasting changes in [Ca2+]i. This in turn causes different degrees of Ca(2+)-dependent inactivation of ICa and different degrees of Ca(2+)-dependent conductance of IKs at very long DIs (> 5 s) for different BCLs. This BCL dependence of ICa and IKs that is secondary to long-lasting changes in [Ca2+]i is responsible for APD changes at long DIs and can be viewed as a "memory property" of cardiac cells.
The original paper reference is cited below:
Two Components of the Delayed Rectifier K+ Current in Ventricular Myocytes of the Guinea Pig Type, Jinglin Zeng, Kenneth R. Laurita, David S. Rosenbaum and Yoram Rudy, 1995, Circulation Research, 77, 140-152. PubMed ID: 7788872

Component membrane
  values: V = -84.624 millivolt, R = 8314 joule per kilomole kelvin, T = 310 kelvin, F = 96500 coulomb per mole, Cm = 1 microF, I_st = -100 microA per microF
  d(V)/dtime = (-1) / Cm * (i_Na + i_Ca_L + i_Ca_T + i_Kr + i_Ks + i_K1 + i_Kp + i_NaCa + i_p_Ca + i_Na_b + i_Ca_b + i_NaK + i_ns_Ca + I_st)
Component fast_sodium_current
  values: g_Na = 16 milliS per microF
  i_Na = g_Na * m^3 * h * j * (V - E_Na)
  E_Na = R * T / F * ln(Nao / Nai)
Component fast_sodium_current_m_gate
  alpha_m = 0.32 * (V + 47.13) / (1 - exp((-0.1) * (V + 47.13)))
  beta_m = 0.08 * exp((-V) / 11)
  d(m)/dtime = alpha_m * (1 - m) - beta_m * m
Component fast_sodium_current_h_gate
  alpha_h = {0.135 * exp((80 + V) / (-6.8)) if V < -40; otherwise 0}
  beta_h = {3.56 * exp(0.079 * V) + 310000 * exp(0.35 * V) if V < -40; otherwise 1 / (0.13 * (1 + exp((V + 10.66) / (-11.1))))}
  d(h)/dtime = alpha_h * (1 - h) - beta_h * h
Component fast_sodium_current_j_gate
  alpha_j = {((-127140) * exp(0.2444 * V) - 3.474e-05 * exp((-0.04391) * V)) * (V + 37.78) / (1 + exp(0.311 * (V + 79.23))) if V < -40; otherwise 0}
  beta_j = {0.1212 * exp((-0.01052) * V) / (1 + exp((-0.1378) * (V + 40.14))) if V < -40; otherwise 0.3 * exp((-2.535e-07) * V) / (1 + exp((-0.1) * (V + 32)))}
  d(j)/dtime = alpha_j * (1 - j) - beta_j * j
Component L_type_Ca_channel
  values: gamma_Nai = 0.75, gamma_Nao = 0.75, gamma_Ki = 0.75, gamma_Ko = 0.75, P_Ca = 0.00054 cm per second, P_Na = 6.75e-07 cm per second, P_K = 1.93e-07 cm per second, gamma_Cai = 1, gamma_Cao = 0.34
  i_CaCa = d * f * f_Ca * I_CaCa
  i_CaNa = d * f * f_Ca * I_CaNa
  i_CaK = d * f * f_Ca * I_CaK
  I_CaCa = P_Ca * 2^2 * V * F^2 / (R * T) * (gamma_Cai * Cai * exp(2 * V * F / (R * T)) - gamma_Cao * Cao) / (exp(2 * V * F / (R * T)) - 1)
  I_CaNa = P_Na * 1^2 * V * F^2 / (R * T) * (gamma_Nai * Nai * exp(1 * V * F / (R * T)) - gamma_Nao * Nao) / (exp(1 * V * F / (R * T)) - 1)
  I_CaK = P_K * 1^2 * V * F^2 / (R * T) * (gamma_Ki * Ki * exp(1 * V * F / (R * T)) - gamma_Ko * Ko) / (exp(1 * V * F / (R * T)) - 1)
  i_Ca_L = i_CaCa + i_CaK + i_CaNa
Component L_type_Ca_channel_d_gate
  alpha_d = d_infinity / tau_d
  d_infinity = 1 / (1 + exp((-(V + 10)) / 6.24))
  tau_d = d_infinity * (1 - exp((-(V + 10)) / 6.24)) / (0.035 * (V + 10))
  beta_d = (1 - d_infinity) / tau_d
  d(d)/dtime = alpha_d * (1 - d) - beta_d * d
Component L_type_Ca_channel_f_gate
  alpha_f = f_infinity / tau_f
  f_infinity = 1 / (1 + exp((V + 35.06) / 8.6)) + 0.6 / (1 + exp((50 - V) / 20))
  tau_f = 1 / (0.0197 * exp(-(0.0337 * (V + 10))^2) + 0.02)
  beta_f = (1 - f_infinity) / tau_f
  d(f)/dtime = alpha_f * (1 - f) - beta_f * f
Component L_type_Ca_channel_f_Ca_gate
  values: Km_Ca = 0.6 micromolar
  f_Ca = 1 / (1 + (Cai / Km_Ca)^2)
Component T_type_Ca_channel
  values: g_Ca_T = 0.05 milliS per microF
  i_Ca_T = g_Ca_T * b^2 * g * (V - E_Ca)
  E_Ca = R * T / (2 * F) * ln(Cao / Cai)
Component T_type_Ca_channel_b_gate
  d(b)/dtime = (b_infinity - b) / tau_b
  b_infinity = 1 / (1 + exp((-(V + 14)) / 10.8))
  tau_b = (3.7 + 6.1) / (1 + exp((25 + V) / 4.5))
Component T_type_Ca_channel_g_gate
  d(g)/dtime = (g_infinity - g) / tau_g
  g_infinity = 1 / (1 + exp((V + 60) / 5.6))
  tau_g = {12 if V > 0; otherwise (-0.875) * V + 12}
Component rapid_time_dependent_potassium_current
  g_Kr = 0.02614 * sqrt(Ko / 5.4)
  E_Kr = R * T / F * ln(Ko / Ki)
  i_Kr = g_Kr * Xr * Rr * (V - E_Kr)
Component rapid_time_dependent_potassium_current_Xr_gate
  d(Xr)/dtime = (Xr_infinity - Xr) / tau_Xr
  Xr_infinity = 1 / (1 + exp((-(V + 21.5)) / 7.5))
  tau_Xr = 1 / (0.00138 * (V + 14.2) / (1 - exp((-0.123) * (V + 14.2))) + 0.00061 * (V + 38.9) / (exp(0.145 * (V + 38.9)) - 1))
Component rapid_time_dependent_potassium_current_Rr_gate
  Rr = 1 / (1 + exp((V + 9) / 22.4))
Component slow_time_dependent_potassium_current
  values: P_NaK = 0.01833
  g_Ks = (0.057 + 0.19) / (1 + exp((-7.2 + P_Ca) / 0.6))
  E_Ks = R * T / F * ln((Ko + P_NaK * Nao) / (Ki + P_NaK * Nai))
  P_Ca = -log10(Cai) + 3
  i_Ks = g_Ks * Xs^2 * (V - E_Ks)
Component slow_time_dependent_potassium_current_Xs_gate
  d(Xs)/dtime = (Xs_infinity - Xs) / tau_Xs
  Xs_infinity = 1 / (1 + exp((-(V - 1.5)) / 16.7))
  tau_Xs = 1 / (7.19e-05 * (V + 30) / (1 - exp((-0.148) * (V + 30))) + 0.000131 * (V + 30) / (exp(0.0687 * (V + 30)) - 1))
Component time_independent_potassium_current
  g_K1 = 0.75 * sqrt(Ko / 5.4)
  E_K1 = R * T / F * ln(Ko / Ki)
  i_K1 = g_K1 * K1_infinity * (V - E_K1)
Component time_independent_potassium_current_K1_gate
  alpha_K1 = 1.02 / (1 + exp(0.2385 * (V - E_K1 - 59.215)))
  beta_K1 = (0.49124 * exp(0.08032 * (V + 5.476 - E_K1)) + exp(0.06175 * (V - (E_K1 + 594.31)))) / (1 + exp((-0.5143) * (V - (E_K1 + 4.753))))
  K1_infinity = alpha_K1 / (alpha_K1 + beta_K1)
Component plateau_potassium_current
  values: g_Kp = 0.00552 milliS per microF
  E_Kp = E_K1
  Kp = 1 / (1 + exp((7.488 - V) / 5.98))
  i_Kp = g_Kp * Kp * (V - E_Kp)
Component sarcolemmal_calcium_pump
  values: K_mpCa = 0.5 micromolar, I_pCa = 1.15 microA per microF
  i_p_Ca = I_pCa * Cai / (K_mpCa + Cai)
Component sodium_background_current
  values: g_Nab = 0.00141 milliS per microF
  E_NaN = E_Na
  i_Na_b = g_Nab * (V - E_NaN)
Component calcium_background_current
  values: g_Cab = 0.003016 milliS per microF
  E_CaN = R * T / (2 * F) * ln(Cao / Cai)
  i_Ca_b = g_Cab * (V - E_CaN)
Component sodium_potassium_pump
  values: K_mNai = 10 millimolar, K_mKo = 1.5 millimolar
  f_NaK = 1 / (1 + 0.1245 * exp((-0.1) * V * F / (R * T)) + 0.0365 * sigma * exp((-V) * F / (R * T)))
  sigma = 1 / 7 * (exp(Nao / 67.3) - 1)
  i_NaK = I_NaK * f_NaK * 1 / (1 + sqrt((K_mNai / Nai)^3)) * Ko / (Ko + K_mKo)
Component non_specific_calcium_activated_current
  values: P_ns_Ca = 1.75e-07 cm per second, K_m_ns_Ca = 1.2 micromolar
  i_ns_Na = I_ns_Na * 1 / (1 + (K_m_ns_Ca / Cai)^3)
  i_ns_K = I_ns_K * 1 / (1 + (K_m_ns_Ca / Cai)^3)
  i_ns_Ca = i_ns_Na + i_ns_K
  I_ns_Na = P_ns_Ca * 1^2 * V * F^2 / (R * T) * (gamma_Nai * Nai * exp(1 * V * F / (R * T)) - gamma_Nao * Nao) / (exp(1 * V * F / (R * T)) - 1)
  I_ns_K = P_ns_Ca * 1^2 * V * F^2 / (R * T) * (gamma_Ki * Ki * exp(1 * V * F / (R * T)) - gamma_Ko * Ko) / (exp(1 * V * F / (R * T)) - 1)
Component Na_Ca_exchanger
  values: K_NaCa = 2000 microA per microF, K_mNa = 87.5 millimolar, K_mCa = 1.38 millimolar, K_sat = 0.1, eta = 0.35
  i_NaCa = K_NaCa * 1 / (K_mNa^3 + Nao^3) * 1 / (K_mCa + Cao) * 1 / (1 + K_sat * exp((eta - 1) * V * F / (R * T))) * (exp(eta * V * F / (R * T)) * Nai^3 * Cao - exp((eta - 1) * V * F / (R * T)) * Nao^3 * Cai)
Component calcium_buffers_in_the_myoplasm
  values: Cai = 0.12 micromolar, K_mTRPN = 0.5 micromolar, K_mCMDN = 2.38 micromolar, TRPN_max = 70 micromolar, CMDN_max = 50 micromolar
  TRPN_buff = TRPN_max * Cai / (Cai + K_mTRPN)
  CMDN_buff = CMDN_max * Cai / (Cai + K_mCMDN)
  Ca_JSR_new = (sqrt(b1^2 + 4 * c1) - b1) / 2
  delta_Ca_JSR = Ca_JSR_old - Ca_JSR_new
  delta_Cai = Cai_old - Cai
  b1 = K_mCSQN - (CSQN_max + CSQN_buff + delta_Ca_JSR + Ca_JSR_old)
  c1 = K_mCSQN * (CSQN_buff + delta_Ca_JSR + Ca_JSR_old)
  Cai = 2 / 3 * sqrt(b^2 - 3 * c) * cos(arccos((9 * b * c - (2 * b^3 + 27 * d)) / (2 * (b^2 - 3 * c)^(3 / 2))) / 3) - b / 3
  b = CMDN_max + TRPN_max + K_mTRPN + K_mCMDN - Ca_total
  c = K_mCMDN * K_mTRPN + TRPN_max * K_mCMDN + CMDN_max * K_mTRPN - Ca_total * (K_mTRPN + K_mCMDN)
  d = (-K_mTRPN) * K_mCMDN * Ca_total
  Ca_total = TRPN_buff + CMDN_buff + delta_Cai + Cai_old
Component calcium_fluxes_in_the_SR
  values: CSQN_max = 10 millimolar, K_mCSQN = 0.8 millimolar, tau_on = 2 millisecond, tau_off = 2 millisecond, tau_tr = 180 millisecond, t = 0 millisecond, K_mrel = 0.8 micromolar, delta_Ca_ith = 0.18 micromolar, CSQN_th = 0.7 millimolar, K_mup = 0.92 micromolar, I_up = 0.005 millimolar per millisecond, Ca_NSR_max = 0.15 millimolar
  i_rel = G_rel * (Ca_JSR_new - Cai)
  G_rel = {G_rel_max * (delta_Ca_i2 - delta_Ca_ith) / (K_mrel + delta_Ca_i2 - delta_Ca_ith) * (1 - exp((-t) / tau_on)) * exp((-t) / tau_off) if calcium_overload = 0; otherwise G_rel_max * (1 - exp((-t) / tau_on)) * exp((-t) / tau_off)}
  G_rel_max = {0 if calcium_overload = 0 and delta_Ca_i2 < delta_Ca_ith; 60 if calcium_overload = 0 and delta_Ca_i2 >= delta_Ca_ith; 0 if CSQN_buff < CSQN_th; otherwise 4}
  CSQN_buff = CSQN_max * Ca_JSR_new / (Ca_JSR_new + K_mCSQN)
  i_up = I_up * Cai / (Cai + K_mup)
  i_leak = K_leak * Ca_NSR
  K_leak = I_up / Ca_NSR_max
  i_tr = (Ca_NSR - Ca_JSR_new) / tau_tr
Component ionic_concentrations
  values: Nai = 10 millimolar, Nao = 140 millimolar, Cao = 1.8 millimolar, Ki = 145 millimolar, Ko = 5.4 millimolar, Ca_NSR = 15 millimolar, A_cap = 0.000153 mm2
  d(Nai)/dtime = (-(i_Na + i_CaNa + i_Na_b + i_ns_Na + i_NaCa * 3 + i_NaK * 3)) * A_cap / (V_myo * F)
  d(Ki)/dtime = (-(i_CaK + i_Kr + i_Ks + i_K1 + i_Kp + i_ns_K + (-i_NaK) * 2)) * A_cap / (V_myo * F)
  d(Ko)/dtime = (i_CaK + i_Kr + i_Ks + i_K1 + i_Kp + i_ns_K + (-i_NaK) * 2) * A_cap / (V_cleft * F)
  d(Ca_NSR)/dtime = -(i_leak + i_tr - i_up)
  d(Ca_foot)/dtime = (-i_CaCa) * A_cap / (2 * V_myo * F) * R_A_V